ATC, protein CENTRORADIALIS-like (Arabidopsis thaliana)
=======================================================

Lipid-related gene in the LIPID MAPS Proteome Database (LMP011086). Gene ID 817302. UniProt Q9ZNV5.

Synonyms: centroradialis; F10A12.20
Alternate names: protein CENTRORADIALIS-like
Summary: encodes a protein similar to TFL1. overexpression leads to similar phenotype as TFL1 overexpression. expressed specifically in the hypocotyl and null mutation does not result in phenotypes exhibited by TFL1 null mutations.